Relations of Homo sapiens FGD1 in Comparative Toxicogenomics Database, through Pathway Commons

FGD1 is affected by 17beta-estradiol [PMID 20823114]; FR900359 [PMID 37730182]; N(alpha)-methyl-L-tryptophan [PMID 31054353]; aristolochic acid A [PMID 33212167]; benzo[a]pyrene [PMID 27901495, 30157460]; bucladesine [PMID 20823114]; cadmium atom [PMID 35301059]; caffeine [PMID 35688186]; coumarin [PMID 35688186]; leflunomide [PMID 28988120]; medroxyprogesterone acetate [PMID 20823114]; niclosamide [PMID 36318118]; sunitinib [PMID 31533062]; vorinostat [PMID 27188386].